Nonsplicing functions of Plasmodium serine-arginine proteins

Organism: Plasmodium falciparum 3D7
Source: Malaria Parasite Metabolic Pathways (MPMP)

Category: Genetic Information Processing > Transcription- Biogenesis of RNA

Proteins in the map:
- ALBA4: PF3D7_1347500 (DNA/RNA-binding protein Alba 4)
- NXT1: PF3D7_1412300 (nuclear transport factor 2, putative)
- PfCLPK1 (EC 2.7.11.1): PF3D7_0821100 (protein kinase 1)
- PfCLPK4 (EC 2.7.11.1): PF3D7_0628200 (eukaryotic translation initiation factor 2-alpha kinase)
- PfPMRT1 (EC 2.1.1.125): PF3D7_1426200 (protein arginine N-methyltransferase 1)
- PfSR1: PF3D7_0517300 (serine/arginine-rich splicing factor 1)
- pol II (EC 2.7.7.6): PF3D7_0205500 (DNA-directed RNA polymerase II 16 kDa subunit, putative); PF3D7_0215700 (DNA-directed RNA polymerase II subunit RPB2); PF3D7_0318200 (DNA-directed RNA polymerase II subunit RPB1); PF3D7_0708100 (DNA-directed RNA polymerases I, II, and III subunit RPABC5, putative); PF3D7_0923000 (DNA-directed RNA polymerase II subunit RPB3); PF3D7_1027400 (DNA-directed RNA polymerase II subunit RPB7, putative); PF3D7_1213700 (DNA-directed RNA polymerases I, II, and III subunit RPABC3, putative); PF3D7_1304900 (DNA-directed RNA polymerase II subunit RPB11, putative); PF3D7_1364800 (DNA-directed RNA polymerases I, II, and III subunit RPABC1, putative); PF3D7_1404000 (DNA-directed RNA polymerase II subunit RPB4, putative)
- polymerase II (EC 2.7.7.6): PF3D7_0110400 (DNA-directed RNA polymerase II subunit RPB9, putative)
- Rad51: PF3D7_1107400 (DNA repair protein RAD51)
- UPF1: PF3D7_1005500 (regulator of nonsense transcripts 1, putative)
- UPF2: PF3D7_0925800 (regulator of nonsense transcripts 2, putative)
